# Ornithine carbamoyltransferase arginase complex
Organism: Saccharomyces cerevisiae S288C
Complex Portal accession: CPX-1707
Also called: OTC-ARGI complex; Ornithine carbamoyltransferase inhibitor complex
Assembly: Heterohexamer

Complex in which the activity of ornithine carbamoyltransferase (OTCase) is inhibited whereas arginase remains catalytically active thus preventing the recycling of ornithine produced by arginase by OTCase - an example of epiarginase control. Complex forms in the presence of ornithine and arginine.

Gene Ontology: arginase activity (GO:0004053); ornithine carbamoyltransferase inhibitor complex (GO:1903269)

Components:
- manganese(2+) (CHEBI:29035), 6 copies
- CAR1 (Arginase, UniProt P00812), 3 copies
- ARG3 (Ornithine carbamoyltransferase, UniProt P05150), 3 copies

EC: 3.5.3.1
Rhea reactions: RHEA:20569
Evidence: physical interaction evidence used in manual assertion (ECO:0000353); intact:EBI-2355816
References: PMID 12679340